A KEGG BRITE hierarchy (part 2 of 2)

885-888 Lipomatous neoplasms
8852/0 Fibromyxolipoma
8852/3 Myxoid liposarcoma
8853/3 Round cell liposarcoma
8854/0 Pleomorphic lipoma
8854/3 Pleomorphic liposarcoma
8855/3 Mixed liposarcoma
8856/0 Intramuscular lipoma
8857/0 Spindle cell lipoma
8857/3 Fibroblastic liposarcoma
8858/3 Dedifferentiated liposarcoma
8860/0 Angiomyolipoma
8860/1 Angiomyolipoma, epithelioid
8861/0 Angiolipoma, NOS
8862/0 Chondroid lipoma
8870/0 Myelolipoma
8880/0 Hibernoma
8881/0 Lipoblastomatosis

889-892 Myomatous neoplasms
8890/0 Leiomyoma, NOS
8890/1 Leiomyomatosis, NOS
8890/3 Leiomyosarcoma, NOS
8891/0 Epithelioid leiomyoma
8891/3 Epithelioid leiomyosarcoma
8892/0 Cellular leiomyoma
8893/0 Bizarre leiomyoma
8894/0 Angioleiomyoma
8894/3 Angiomyosarcoma
8895/0 Myoma
8895/3 Myosarcoma
8896/0 Myxoid leiomyoma
8896/3 Myxoid leiomyosarcoma
8897/1 Smooth muscle tumor of uncertain malignant potential
8898/1 Metastasizing leiomyoma
8900/0 Rhabdomyoma, NOS
8900/3 Rhabdomyosarcoma, NOS
8901/3 Pleomorphic rhabdomyosarcoma, adult type
8902/3 Mixed type rhabdomyosarcoma
8903/0 Fetal rhabdomyoma
8904/0 Adult cellular rhabdomyoma
8905/0 Genital rhabdomyoma
8910/3 Embryonal rhabdomyosarcoma, NOS
8912/3 Spindle cell rhabdomyosarcoma
8920/3 Alveolar rhabdomyosarcoma
8921/3 Ectomesenchymoma

893-899 Complex mixed and stromal neoplasms
8930/0 Endometrial stromal nodule
8930/3 Endometrial stromal sarcoma, NOS
8931/3 Endometrial stromal sarcoma, low grade
8932/0 Adenomyoma, NOS
8933/3 Adenosarcoma
8934/3 Carcinofibroma
8935/0 Stromal tumor, benign
8935/1 Stromal tumor, NOS
8935/3 Stromal sarcoma, NOS
8936/3 Gastrointestinal stromal tumor
8940/0 Pleomorphic adenoma
8940/3 Mixed tumor, malignant, NOS
8941/3 Carcinoma ex pleomorphic adenoma
8950/3 Mullerian mixed tumor
8951/3 Mesodermal mixed tumor
8959/0 Benign cystic nephroma
8959/1 Cystic partially differentiated nephroblastoma
8959/3 Malignant cystic nephroma
8960/1 Mesoblastic nephroma
8960/3 Nephroblastoma, NOS
8963/3 Rhabdoid tumor, NOS
8964/3 Clear cell sarcoma of kidney
8966/0 Renomedullary interstitial cell tumor
8967/0 Ossifying renal tumor
8970/3 Hepatoblastoma, NOS
8971/3 Pancreatoblastoma
8972/3 Pulmonary blastoma
8973/3 Pleuropulmonary blastoma
8974/1 Sialoblastoma
8975/1 Calcifying nested stromal-epithelial tumor
8980/3 Carcinosarcoma, NOS
8981/3 Carcinosarcoma, embryonal
8982/0 Myoepithelioma, NOS
8982/3 Myoepithelial carcinoma
8983/0 Adenomyoepithelioma, NOS
8983/3 Adenomyoepithelioma with carcinoma
8990/0 Mesenchymoma, benign
8990/1 Mesenchymoma, NOS
8990/3 Mesenchymoma, malignant
8991/3 Embryonal sarcoma
8992/0 Pulmonary hamartoma

900-903 Fibroepithelial neoplasms
9000/0 Brenner tumor, NOS
9000/1 Brenner tumor, borderline malignancy
9000/3 Brenner tumor, malignant
9010/0 Fibroadenoma, NOS
9011/0 Intracanalicular fibroadenoma
9012/0 Pericanalicular fibroadenoma
9013/0 Adenofibroma, NOS
9014/0 Serous adenofibroma, NOS
9014/1 Serous adenofibroma of borderline malignancy
9014/3 Serous adenocarcinofibroma
9015/0 Mucinous adenofibroma, NOS
9015/1 Mucinous adenofibroma of borderline malignancy
9015/3 Mucinous adenocarcinofibroma
9016/0 Giant fibroadenoma
9020/0 Phyllodes tumor, benign
9020/1 Phyllodes tumor, borderline
9020/3 Phyllodes tumor, malignant
9030/0 Juvenile fibroadenoma

904 Synovial-like neoplasms
9040/0 Synovioma, benign
9040/3 Synovial sarcoma, NOS
9041/3 Synovial sarcoma, spindle cell
9042/3 Synovial sarcoma, epithelioid cell
9043/3 Synovial sarcoma, biphasic
9044/3 Clear cell sarcoma, NOS
9045/3 Biphenotypic sinonasal sarcoma

905 Mesothelial neoplasms
9050/0 Mesothelioma, benign
9050/3 Mesothelioma, malignant
9051/0 Fibrous mesothelioma, benign
9051/3 Fibrous mesothelioma, malignant
9052/0 Epithelioid mesothelioma, benign
9052/1 Well differentiated papillary mesothelioma of the pleura
9052/3 Epithelioid mesothelioma, malignant
9053/3 Mesothelioma, biphasic, malignant
9054/0 Adenomatoid tumor, NOS
9055/0 Peritoneal inclusion cysts

906-909 Germ cell neoplasms
9060/3 Dysgerminoma
9061/3 Seminoma, NOS
9062/3 Seminoma, anaplastic
9063/3 Spermatocytic seminoma
9064/2 Intratubular malignant germ cells
9064/3 Germinoma
9065/3 Germ cell tumor, nonseminomatous
9070/3 Embryonal carcinoma, NOS
9071/3 Yolk sac tumor, NOS
9072/3 Polyembryoma
9073/1 Gonadoblastoma
9080/0 Teratoma, benign
9080/1 Teratoma, NOS
9080/3 Teratoma, malignant, NOS
9081/3 Teratocarcinoma
9082/3 Malignant teratoma, undifferentiated
9083/3 Malignant teratoma, intermediate
9084/0 Dermoid cyst, NOS
9084/3 Teratoma with malignant transformation
9085/3 Mixed germ cell tumor
9086/3 Germ cell tumor with associated hematological malignancy
9090/0 Struma ovarii, NOS
9090/3 Struma ovarii, malignant
9091/1 Strumal carcinoid

910 Trophoblastic neoplasms
9100/0 Hydatidiform mole, NOS
9100/1 Invasive hydatidiform mole
9100/3 Choriocarcinoma, NOS
9101/3 Choriocarcinoma combined with other germ cell elements
9102/3 Malignant teratoma, trophoblastic
9103/0 Partial hydatidiform mole
9104/1 Placental site trophoblastic tumor
9105/3 Trophoblastic tumor, epithelioid

911 Mesonephromas
9110/0 Adenoma of rete ovarii
9110/1 Wolffian tumor
9110/3 Mesonephroma, malignant

912-916 Blood vessel tumors
9120/0 Hemangioma, NOS
9120/3 Hemangiosarcoma
9121/0 Cavernous hemangioma
9122/0 Venous hemangioma
9123/0 Racemose hemangioma
9124/3 Kupffer cell sarcoma
9125/0 Epithelioid hemangioma
9126/0 Atypical vascular lesion
9130/0 Hemangioendothelioma, benign
9130/1 Hemangioendothelioma, NOS
9130/3 Hemangioendothelioma, malignant
9131/0 Capillary hemangioma
9132/0 Intramuscular hemangioma
9133/3 Epithelioid hemangioendothelioma, NOS
9135/1 Papillary intralymphatic angioendothelioma
9136/1 Spindle cell hemangioendothelioma
9137/0 Myointimoma
9137/3 Intimal sarcoma
9138/1 Pseudomyogenic (epithelioid sarcoma-like) hemangioendothelioma
9140/3 Kaposi sarcoma
9141/0 Angiokeratoma
9142/0 Verrucous keratotic hemangioma
9160/0 Angiofibroma, NOS
9161/0 Acquired tufted hemangioma
9161/1 Hemangioblastoma

917 Lymphatic vessel tumors
9170/0 Lymphangioma, NOS
9170/3 Lymphangiosarcoma
9171/0 Capillary lymphangioma
9172/0 Cavernous lymphangioma
9173/0 Cystic lymphangioma
9174/0 Lymphangiomyoma
9174/1 Lymphangioleiomyomatosis
9175/0 Hemolymphangioma

918-924 Osseous and chondromatous neoplasms
9180/0 Osteoma, NOS
9180/3 Osteosarcoma, NOS
9181/3 Chondroblastic osteosarcoma
9182/3 Fibroblastic osteosarcoma
9183/3 Telangiectatic osteosarcoma
9184/3 Osteosarcoma in Paget disease of bone
9185/3 Small cell osteosarcoma
9186/3 Central osteosarcoma, NOS
9187/3 Low grade central osteosarcoma
9191/0 Osteoid osteoma, NOS
9192/3 Parosteal osteosarcoma
9193/3 Periosteal osteosarcoma
9194/3 High grade surface osteosarcoma
9195/3 Intracortical osteosarcoma
9200/0 Osteoblastoma, NOS
9200/1 Aggressive osteoblastoma
9210/0 Osteochondroma
9210/1 Osteochondromatosis, NOS
9211/0 Osteochondromyxoma
9212/0 Bizarre parosteal osteochondromatous proliferation
9213/0 Subungual exostosis
9220/0 Chondroma, NOS
9220/1 Chondromatosis, NOS
9220/3 Chondrosarcoma, NOS
9221/0 Periosteal chondroma
9221/3 Periosteal chondrosarcoma
9222/1 Atypical cartilaginous tumor
9230/1 Chondroblastoma, NOS
9230/3 Chondroblastoma, malignant
9231/3 Myxoid chondrosarcoma
9240/3 Mesenchymal chondrosarcoma
9241/0 Chondromyxoid fibroma
9242/3 Clear cell chondrosarcoma
9243/3 Dedifferentiated chondrosarcoma

925 Giant cell tumors
9250/1 Giant cell tumor of bone, NOS
9250/3 Giant cell tumor of bone, malignant
9251/1 Giant cell tumor of soft parts, NOS
9251/3 Malignant giant cell tumor of soft parts
9252/0 Tenosynovial giant cell tumor, NOS
9252/1 Tenosynovial giant cell tumor, diffuse
9252/3 Malignant tenosynovial giant cell tumor

926 Miscellaneous bone tumors
9260/0 Aneurysmal bone cyst
9261/3 Adamantinoma of long bones
9262/0 Ossifying fibroma

927-934 Odontogenic tumors
9270/0 Odontogenic tumor, benign
9270/1 Odontogenic tumor, NOS
9270/3 Odontogenic tumor, malignant
9271/0 Ameloblastic fibrodentinoma
9272/0 Cementoma, NOS
9273/0 Cementoblastoma, benign
9274/0 Cemento-ossifying fibroma
9275/0 Gigantiform cementoma
9280/0 Odontoma, NOS
9281/0 Compound odontoma
9282/0 Complex odontoma
9290/0 Ameloblastic fibro-odontoma
9290/3 Ameloblastic odontosarcoma
9300/0 Adenomatoid odontogenic tumor
9301/0 Calcifying odontogenic cyst
9302/0 Dentinogenic ghost cell tumor
9302/3 Ghost cell odontogenic carcinoma
9310/0 Ameloblastoma, NOS
9310/3 Ameloblastoma, metastasizing
9311/0 Odontoameloblastoma
9312/0 Squamous odontogenic tumor
9320/0 Odontogenic myxoma
9321/0 Odontogenic fibroma, NOS
9322/0 Peripheral odontogenic fibroma
9330/0 Ameloblastic fibroma
9330/3 Ameloblastic fibrosarcoma
9340/0 Calcifying epithelial odontogenic tumor
9341/3 Clear cell odontogenic carcinoma
9342/3 Odontogenic carcinosarcoma

935-937 Miscellaneous tumors
9350/1 Craniopharyngioma
9351/1 Craniopharyngioma, adamantinomatous
9352/1 Craniopharyngioma, papillary
9360/1 Pinealoma
9361/1 Pineocytoma
9362/3 Pineoblastoma
9363/0 Melanotic neuroectodermal tumor
9364/3 Ewing sarcoma
9365/3 Askin tumor
9370/0 Benign notochordal tumor
9370/3 Chordoma, NOS
9371/3 Chondroid chordoma
9372/3 Dedifferentiated chordoma
9373/0 Parachordoma

938-948 Gliomas
9380/3 Glioma, malignant
9381/3 Gliomatosis cerebri
9382/3 Oligoastrocytoma, NOS
9383/1 Subependymoma
9384/1 Subependymal giant cell astrocytoma
9385/3 Diffuse midline glioma, H3 K27M-mutant
9390/0 Choroid plexus papilloma, NOS
9390/1 Atypical choroid plexus papilloma
9390/3 Choroid plexus carcinoma
9391/1 Sellar ependymoma
9391/3 Ependymoma, NOS
9392/3 Ependymoma, anaplastic
9393/3 Papillary ependymoma
9394/1 Myxopapillary ependymoma
9395/3 Papillary tumor of the pineal region
9396/3 Ependymoma, RELA fusion-positive
9400/3 Astrocytoma, NOS
9401/3 Astrocytoma, anaplastic
9410/3 Protoplasmic astrocytoma
9411/3 Gemistocytic astrocytoma, NOS
9412/1 Desmoplastic infantile astrocytoma
9413/0 Dysembryoplastic neuroepithelial tumor
9420/3 Fibrillary astrocytoma
9421/1 Pilocytic astrocytoma
9423/3 Polar spongioblastoma
9424/3 Pleomorphic xanthoastrocytoma
9425/3 Pilomyxoid astrocytoma
9430/3 Astroblastoma
9431/1 Angiocentric glioma
9432/1 Pituicytoma
9440/3 Glioblastoma, NOS
9441/3 Giant cell glioblastoma
9442/1 Gliofibroma
9442/3 Gliosarcoma
9444/1 Chordoid glioma
9445/3 Glioblastoma, IDH-mutant
9450/3 Oligodendroglioma, NOS
9451/3 Oligodendroglioma, anaplastic, NOS
9460/3 Oligodendroblastoma
9470/3 Medulloblastoma, NOS
9471/3 Desmoplastic nodular medulloblastoma
9472/3 Medullomyoblastoma
9473/3 CNS embryonal tumor, NOS
9474/3 Large cell medulloblastoma
9475/3 Medullobloastoma, WNT-activated, NOS
9476/3 Medulloblastoma, SHH-activated and TP53-mutant
9477/3 Medulloblastoma, non-WNT/non-SHH
9478/3 Embryonal tumor with multilayered rosettes with C19MC alteration
9480/3 Cerebellar sarcoma, NOS

949-952 Neuroepitheliomatous neoplasms
9490/0 Ganglioneuroma
9490/3 Ganglioneuroblastoma
9491/0 Ganglioneuromatosis
9492/0 Gangliocytoma, NOS
9493/0 Dysplastic gangliocytoma of cerebellum (Lhermitte-Duclos)
9500/3 Neuroblastoma, NOS
9501/0 Medulloepithelioma, benign
9501/3 Medulloepithelioma, NOS
9502/0 Teratoid medulloepithelioma, benign
9502/3 Teratoid medulloepithelioma, NOS
9503/3 Neuroepithelioma, NOS
9504/3 Spongioneuroblastoma
9505/1 Ganglioglioma, NOS
9505/3 Ganglioglioma, anaplastic
9506/1 Central neurocytoma
9507/0 Pacinian tumor
9508/3 Atypical teratoid/rhabdoid tumor
9509/1 Papillary glioneuronal tumor
9510/0 Retinocytoma
9510/3 Retinoblastoma, NOS
9511/3 Retinoblastoma, differentiated
9512/3 Retinoblastoma, undifferentiated
9513/3 Retinoblastoma, diffuse
9514/1 Retinoblastoma, spontaneously regressed
9520/3 Olfactory neurogenic tumor
9521/3 Olfactory neurocytoma
9522/3 Olfactory neuroblastoma
9523/3 Olfactory neuroepithelioma

953 Meningiomas
9530/0 Meningioma, NOS
9530/3 Meningioma, malignant
9531/0 Meningothelial meningioma
9532/0 Fibrous meningioma
9533/0 Psammomatous meningioma
9534/0 Angiomatous meningioma
9535/0 Hemangioblastic meningioma
9537/0 Transitional meningioma
9538/1 Clear cell meningioma
9538/3 Papillary meningioma
9539/1 Atypical meningioma
9539/3 Meningeal sarcomatosis

954-957 Nerve sheath tumors
9540/0 Neurofibroma, NOS
9540/3 Malignant peripheral nerve sheath tumor, NOS
9541/0 Melanotic neurofibroma
9542/3 Malignant peripheral nerve sheath tumor, epithelioid
9550/0 Plexiform neurofibroma
9560/0 Schwannoma, NOS
9560/1 Melanotic schwannoma
9560/3 Neurilemoma, malignant
9561/3 Malignant peripheral nerve sheath tumor with rhabdomyoblastic differentiation
9562/0 Nerve sheath myxoma
9563/0 Nerve sheath tumor, NOS
9570/0 Neuroma, NOS
9571/0 Perineurioma, NOS
9571/3 Perineurioma, malignant

958 Granular cell tumors and alveolar soft part sarcomas
9580/0 Granular cell tumor, NOS
9580/3 Granular cell tumor, malignant
9581/3 Alveolar soft part sarcoma
9582/0 Granular cell tumor of the sellar region

959-972 Hodgkin and non-Hodgkin lymphomas
959 Malignant lymphomas, NOS or diffuse
  9590/3 Malignant lymphoma, NOS
  9591/1 Monoclonal B-cell lymphocytosis, NOS
  9591/3 Malignant lymphoma, non-Hodgkin, NOS
  9596/3 Composite Hodgkin and non-Hodgkin lymphoma
  9597/3 Primary cutaneous follicle centre lymphoma
965-966 Hodgkin lymphomas
  9650/3 Hodgkin lymphoma, NOS
  9651/3 Hodgkin lymphoma, lymphocyte-rich
  9652/3 Hodgkin lymphoma, mixed cellularity, NOS
  9653/3 Hodgkin lymphoma, lymphocyte depletion, NOS
  9654/3 Hodgkin lymphoma, lymphocyte depletion, diffuse fibrosis
  9655/3 Hodgkin lymphoma, lymphocyte depletion, reticular
  9659/3 Hodgkin lymphoma, nodular lymphocyte predominant
  9661/3 Hodgkin granuloma
  9662/3 Hodgkin sarcoma
  9663/3 Hodgkin lymphoma, nodular sclerosis, NOS
  9664/3 Hodgkin lymphoma, nodular sclerosis, cellular phase
  9665/3 Hodgkin lymphoma, nodular sclerosis, grade 1
  9667/3 Hodgkin lymphoma, nodular sclerosis, grade 2
967-972 Non-hodgkin lymphomas
  967-969 Mature B-cell lymphomas
    9671/3 Lymphoplasmacytic lymphoma
    9673/1 In situ mantle cell neoplasia
    9673/3 Mantle cell lymphoma
    9675/3 Malignant lymphoma, mixed small and large cell, diffuse
    9678/3 Primary effusion lymphoma
    9679/3 Mediastinal large B-cell lymphoma
    9680/1 EBV positive mucocutaneous ulcer
    9680/3 Diffuse large B-cell lymphoma, NOS
    9684/3 Malignant lymphoma, large B-cell, diffuse, immunoblastic, NOS
    9687/3 Burkitt lymphoma, NOS
    9688/3 T-cell/histiocyte rich large B-cell lymphoma
    9689/3 Splenic marginal zone B-cell lymphoma
    9690/3 Follicular lymphoma, NOS
    9691/3 Follicular lymphoma, grade 2
    9695/1 In situ follicular neoplasia
    9695/3 Follicular lymphoma, grade 1
    9698/3 Follicular lymphoma, grade 3
    9699/3 Marginal zone B-cell lymphoma, NOS
  970-971 Mature T- and NK-cell lymphomas
    9700/3 Mycosis fungoides
    9701/3 Sezary syndrome
    9702/1 Indolent T-cell lymphoproliferative disorder of the gastrointestinal tract
    9702/3 Mature T-cell lymphoma, NOS
    9705/3 Angioimmunoblastic T-cell lymphoma
    9708/3 Subcutaneous panniculitis-like T-cell lymphoma
    9709/1 Primary cutaneous CD4-positive small/medium T-cell lymphoproliferative disorder
    9709/3 Cutaneous T-cell lymphoma, NOS
    9712/3 Intravascular large B-cell lymphoma
    9714/3 Anaplastic large cell lymphoma, T-cell and Null-cell type
    9715/3 Anaplastic large cell lymphoma, ALK negative
    9716/3 Hepatosplenic T-cell lymphoma
    9717/3 Intestinal T-cell lymphoma
    9718/1 Primary cutaneous CD30+T-cell lymphoproliferative disorder
    9718/3 Primary cutaneous anaplastic large cell lymphoma
    9719/3 NK/T-cell lymphoma, nasal and nasal type
  972 Precursor cell lymphoblastic lymphomas
    9724/3 Systemic EBV positive T-cell lymphoproliferative disease of childhood
    9725/1 Hydroa vacciniforme-like lymphoproliferative disorder
    9726/3 Primary cutaneous gamma-delta T-cell lymphoma
    9727/3 Precursor cell lymphoblastic lymphoma, NOS

973 Plasma cell neoplasms
9731/3 Plasmacytoma, NOS
9732/3 Plasma cell myeloma
9733/3 Plasma cell leukemia
9734/3 Plasmacytoma, extramedullary
9735/3 Plasmablastic lymphoma
9737/3 ALK positive large B-cell lymphoma
9738/3 HHV8-positive diffuse large B-cell lymphoma

974 Mast cell neoplasms
9740/1 Mastocytoma, NOS
9740/3 Mast cell sarcoma
9741/1 Indolent systemic mastocytosis
9741/3 Malignant mastocytosis
9742/3 Mast cell leukemia
9749/3 Erdheim-Chester disease

975 Neoplasms of histiocytes and accessory lymphoid cells
9750/3 Malignant histiocytosis
9751/1 Langerhans cell histiocytosis, NOS
9751/3 Langerhans cell histiocytosis, disseminated
9755/3 Histiocytic sarcoma
9756/3 Langerhans cell sarcoma
9757/3 Interdigitating dendritic cell sarcoma
9758/3 Follicular dendritic cell sarcoma
9759/3 Fibroblastic reticular cell tumor

976 Immunoproliferative diseases
9760/3 Immunoproliferative disease, NOS
9761/1 IgM monoclonal gammopathy of undetermined significance
9761/3 Waldenstrom macroglobulinemia
9762/3 Heavy chain disease, NOS
9764/3 Immunoproliferative small intestinal disease
9765/1 Monoclonal gammopathy of undetermined significance, NOS
9766/1 Angiocentric immunoproliferative lesion
9766/3 Lymphomatoid granulomatosis, grade 3
9767/1 Angioimmunoblastic lymphadenopathy (AIL)
9768/1 T-gamma lymphoproliferative disease
9769/1 Immunoglobulin deposition disease

980-994 Leukemias
980 Leukemias, NOS
  9800/3 Leukemia, NOS
  9801/3 Acute leukemia, NOS
  9805/3 Acute biphenotypic leukemia
  9806/3 Mixed phenotype acute leukemia with t(9;22)(q34;q11.2); BCR-ABL1
  9807/3 Mixed phenotype acute leukemia with t(v;11q23); MLL rearranged
  9808/3 Mixed phenotype acute leukemia, B/myeloid, NOS
  9809/3 Mixed phenotype acute leukemia, T/myeloid, NOS
981-983 Lymphoid leukemias
  9811/3 B lymphoblastic leukemia/lymphoma, NOS
  9812/3 B lymphoblastic leukemia/lymphoma with t(9;22)(q34;q11.2); BCR-ABL1
  9813/3 B lymphoblastic leukemia/lymphoma with t(v;11q23); MLL rearranged
  9814/3 B lymphoblastic leukemia/lymphoma with t(12;21)(p13;q22); TEL-AML1(ETV6-RUNX1)
  9815/3 B lymphoblastic leukemia/lymphoma with hyperdiploidy
  9816/3 B lymphoblastic leukemia/lymphoma with hypodiploidy(Hypodiploid ALL)
  9817/3 B lymphoblastic leukemia/lymphoma with t(5;14)(q31;q32); IL3-IGH
  9818/3 B lymphoblastic leukemia/lymphoma with t(1;19)(q23;p13.3); E2A-PBX1(TCF3-PBX1)
  9819/3 B lymphoblastic leukemia/lymphoma, BCR-ABL1-like
  9820/3 Lymphoid leukemia, NOS
  9823/1 Monoclonal B-cell lymphocytosis, CLL type
  9823/3 B-cell chronic lymphocytic leukemia/small lymphocytic lymphoma
  9827/3 Adult T-cell leukemia/lymphoma (HTLV-1 positive)
  9831/3 T-cell large granular lymphocytic leukemia
  9832/3 Prolymphocytic leukemia, NOS
  9833/3 Prolymphocytic leukemia, B-cell type
  9834/3 Prolymphocytic leukemia, T-cell type
  9835/3 Precursor cell lymphoblastic leukemia, NOS
  9837/3 Precursor T-cell lymphoblastic leukemia
984-993 Myeloid leukemias
  9840/3 Acute erythroid leukemia
  9860/3 Myeloid leukemia, NOS
  9861/3 Acute myeloid leukemia, NOS
  9863/3 Chronic myeloid leukemia, NOS
  9865/3 Acute myeloid leukemia with t(6;9)(p23;q34); DEK-NUP214
  9866/3 Acute promyelocytic leukemia, t(15;17)(q22;q11-12)
  9867/3 Acute myelomonocytic leukemia, NOS
  9869/3 Acute myeloid leukemia with inv(3)(q21;q26.2) or t(3;3)(q21;q26.2); RPN1-EVI1
  9870/3 Acute basophilic leukemia
  9871/3 Acute myeloid leukemia with abnormal marrow eosinophils
  9872/3 Acute myeloid leukemia, minimal differentiation
  9873/3 Acute myeloid leukemia without maturation
  9874/3 Acute myeloid leukemia with maturation
  9875/3 Chronic myelogenous leukemia, BCR/ABL positive
  9876/3 Atypical chronic myeloid leukemia, BCR/ABL negative
  9877/3 Acute myeloid leukemia with mutated NPM1
  9878/3 Acute myeloid leukemia with biallelic mutation of CEBPA
  9879/3 Acute myeloid leukemia with mutated RUNX1
  9891/3 Acute monocytic leukemia
  9895/3 Acute myeloid leukemia with myelodysplasia-related changes
  9896/3 Acute myeloid leukemia, t(8;21)(q22;q22)
  9897/3 Acute myeloid leukemia, 11q23 abnormalities
  9898/1 Transient abnormal myelopoiesis
  9898/3 Myeloid leukemia associated with Down syndrome
  9910/3 Acute megakaryoblastic leukemia
  9911/3 Acute myeloid leukemia (megakaryoblastic) with t(1;22)(p13;q13); RBM15-MKL1
  9912/3 Acute myleoid leukemia with BCR-ABL1
  9920/3 Therapy-related myeloid neoplasm
  9930/3 Myeloid sarcoma
  9931/3 Acute panmyelosis with myelofibrosis
994 Other leukemias
  9940/3 Hairy cell leukemia, NOS
  9945/3 Chronic myelomonocytic leukemia, NOS
  9946/3 Juvenile myelomonocytic leukemia, NOS
  9948/3 Aggressive NK-cell leukemia

995-996 Myeloproliferative neoplasms
9950/3 Polycythemia vera
9960/3 Myeloproliferative neoplasm, NOS
9961/3 Primary myelofibrosis
9962/3 Essential thrombocythemia
9963/3 Chronic neutrophilic leukemia
9964/3 Chronic eosinophilic leukemia
9965/3 Myeloid or lymphoid neoplasm with PDGFRA rearrangement
9966/3 Myeloid neoplasm with PDGFRB rearrangement
9967/3 Myeloid or lymphoid neoplasm with FGFR1 abnormalities
9968/3 Myeloid or lymphoid neoplasm with PCM1-JAK2

997 Other hematological neoplasms
9970/1 Lymphoproliferative disorder, NOS
9971/1 Post transplant lymphoproliferative disorder, NOS
9975/3 Myeloproliferative neoplasm, unclassifiable

998-999 Myelodysplastic syndromes
9980/3 Myelodysplastic syndrome with single lineage dysplasia
9982/3 Myelodysplastic syndrome with ring sideroblasts and single lineage dysplasia
9983/3 Myelodysplastic syndrome with excess blasts
9984/3 Refractory anemia with excess blasts in transformation
9985/3 Myelodysplastic syndrome with multilineage dysplasia
9986/3 Myelodysplastic syndrome with isolated del (5q)
9987/3 Therapy-related myelodysplastic syndrome, NOS
9989/3 Myelodysplastic syndrome, NOS
9993/3 Myelodysplastic syndrome with ring sideroblasts and multilineage dysplasia
              CD-O-3.2 Morphology at IARC and NAACCR

Name of this hierarchy: ICD-O-3 International Classification of Diseases for Oncology
KEGG BRITE hierarchy br08420
